Epidermal Structures (MetaCyc pathway)

30 reactions in ModelSEED biochemistry, ordered through shared intermediates.

1. H2O + Palmitoyl-CoA => CoA + H+ + Palmitate
  Palmitoyl-CoA hydrolase, rxn00943; EC 3.1.2.2, 3.1.2.22; dG'0 -6.7 +/- 1.5 kcal/mol (dGPredictor)
2. O2 + Palmitate + Reduced flavin <=> H2O + Flavin
  unnamed reaction, rxn46340
3. H2O + cis-octadec-9-enoyl-coa => CoA + H+ + Oleate
  RXN-9666.c, rxn12329; EC 3.1.2.-, 3.1.2.2; dG'0 -6.7 +/- 1.5 kcal/mol (dGPredictor)
4. Oleate + A-LIPID-HYDROPEROXIDE <=> cis-9,10-Epoxystearic acid + Alcohols
  RXN-9804.c, rxn25849; EC 1.11.-.-
5. NADPH + O2 + H+ + cis-9,10-Epoxystearic acid => H2O + NADP + 9,10-Epoxy-18-hydroxystearate
  cis-9,10-epoxystearate,NADPH:oxygen oxidoreductase (18-hydroxylating), rxn16291; EC 1.14.-.-, 1.14.13.-
6. H2O + 9,10-Epoxy-18-hydroxystearate <=> 9,10,18-Trihydroxystearate
  9,10-epoxy-18-hydroxystearate hydrolase, rxn16304; EC 3.3.2.-; dG'0 3.8 +/- 0.7 kcal/mol (eQuilibrator)
7. NADPH + O2 + H+ + 16-Hydroxypalmitate => H2O + NADP + 10,16-Dihydroxyhexadecanoic acid
  16-hydroxypalmitate,NADPH:oxygen oxidoreductase (10-hydroxylating), rxn16298; EC 1.14.-.-
8. NADP + CoA + Very-Long-Chain-Aldehydes <=> NADPH + H+ + VERY-LONG-CHAIN-FATTY-ACYL-COA
  RXN-1021.c, rxn20882; EC 1.2.1.50
9. 2 NADPH + 2 H+ + VERY-LONG-CHAIN-FATTY-ACYL-COA <=> 2 NADP + CoA + Very-Long-Chain-Alcohols
  RXNQT-4192.c, rxn27019; EC 1.2.1.-
10. Fatty-Acyl-CoA + Very-Long-Chain-Alcohols <=> CoA + Wax-Esters
  RXNQT-4193.c, rxn27027; EC 2.3.1.75
11. Very-Long-Chain-Aldehydes <=> CO + Alkanes
  RXN-1025.c, rxn20889; EC 4.1.99.5
12. Alkanes <=> Secondary-Alcohols
  RXN-1022.c, rxn20883
13. Secondary-Alcohols <=> 2 H+ + LONG-CHAIN-KETONE
  RXN-1023.c, rxn20885
14. NADP + 16-Hydroxypalmitate <=> NADPH + H+ + 16-Oxo-palmitate
  RXN-9802.c, rxn25847; EC 1.1.1.-; dG'0 6.9 +/- 0.3 kcal/mol (eQuilibrator)
15. H2O + NADP + 16-Oxo-palmitate => NADPH + 2 H+ + Hexadecanedioate
  RXN-9803.c, rxn25848; EC 1.2.1.-; dG'0 -9.0 +/- 0.4 kcal/mol (eQuilibrator)
16. ATP + CoA + 16-Hydroxypalmitate <=> PPi + AMP + 16-hydroxy-hexadecanoyl-CoA
  unnamed reaction, rxn42755; dG'0 -3.2 +/- 1.6 kcal/mol (dGPredictor)
17. NADPH + O2 + H+ + 16-hydroxy-hexadecanoyl-CoA => H2O + NADP + 10,16-dihydroxypalmitoyl-CoA
  unnamed reaction, rxn43087
18. Very-Long-Chain-Aldehydes <=> CO + Very-Long-Chain-Alkanes
  unnamed reaction, rxn42784
19. NADPH + O2 + H+ + 9,10-Dihydroxystearic acid => H2O + NADP + 9,10,18-Trihydroxystearate
  9,10-dihydroxystearate,NADPH:oxygen oxidoreductase (18-hydroxylating), rxn16300; EC 1.14.-.-, 1.14.13.-
20. H2O + cis-9,10-Epoxystearic acid <=> 9,10-Dihydroxystearic acid
  9,10-epoxystearate hydrolase, rxn16306; EC 3.3.2.-; dG'0 3.8 +/- 0.7 kcal/mol (eQuilibrator)
21. O2 + 9,10-Dihydroxystearic acid + Reduced flavin <=> H2O + H+ + Flavin + 9,10,18-Trihydroxystearate
  unnamed reaction, rxn46531
22. 18-Hydroxyoleate + A-LIPID-HYDROPEROXIDE <=> 9,10-Epoxy-18-hydroxystearate + Alcohols
  RXN-1064.c, rxn20994; EC 1.11.-.-
23. NADP + 18-Hydroxyoleate <=> NADPH + H+ + 18-Oxooleate
  RXN-2121.c, rxn23772; EC 1.1.1.-; dG'0 6.9 +/- 0.3 kcal/mol (eQuilibrator)
24. H2O + NADP + 18-Oxooleate => NADPH + 2 H+ + Octadec-9-ene-1,18-dioic-acid
  RXN-2122.c, rxn23773; EC 1.2.1.-; dG'0 -9.0 +/- 0.4 kcal/mol (eQuilibrator)
25. O2 + cis-9,10-Epoxystearic acid + Reduced flavin <=> H2O + H+ + Flavin + 9,10-Epoxy-18-hydroxystearate
  unnamed reaction, rxn41607
26. Very-Long-Chain-Alcohols + Long-Chain-Acyl-CoAs <=> CoA + VLC-alcohol-LC-acyl-ester
  unnamed reaction, rxn41957; EC 2.3.1.75
27. 18-Hydroxyoleate + A-LIPID-HYDROPEROXIDE <=> Alcohol + 9,10-Epoxy-18-hydroxystearate
  unnamed reaction, rxn42893
28. Acceptor + Secondary-Alcohols <=> Donor-H2 + LONG-CHAIN-KETONE
  unnamed reaction, rxn44484
29. O2 + Oleate + Reduced flavin <=> H2O + H+ + Flavin + 18-Hydroxyoleate
  unnamed reaction, rxn45081
30. Oleate + A-LIPID-HYDROPEROXIDE <=> Alcohol + cis-9,10-Epoxystearic acid
  unnamed reaction, rxn45647

Classes: Cell Structure Biosynthesis; Fatty Acid and Lipid Biosynthesis

Contained in: Plant Cell Structures

Contains: cuticular wax biosynthesis; cutin biosynthesis